GLS2 (glutaminase 2 (liver, mitochondrial))
Signalling relations curated in SPIKE. Organism: Homo sapiens.

- Upstream: MIR23A inhibits (-) GLS2 by mrna stability [Gao 2009, PMID 19219026]
- Upstream: MIR23B inhibits (-) GLS2 by mrna stability [Gao 2009, PMID 19219026]
- Upstream: TP53 regulates (effect not stated) GLS2 by transcription regulation. 'These predictions included a number of genes not previously known to be p53 targets, including CD38, DENN-domain protein FLJ22457, CROT, GLS2, HERC5, ASCC3, LRMP, and CIKS/ACT1/TRAF3IP2 (Table 1). siRNA validation at an early time point (4 hours) indicates that these genes are most likely to be direct targets. ' [Barenco 2006, PMID 16584535]